MNXR145690: magnesium-protoporphyrin-IX 13-monomethyl ester,NADPH:oxygen oxidoreductase (hydroxylating)

Reaction: Mg-13(1)-oxoprotoporphyrin 13-monomethyl ester + O2 + NADPH = NADP(+) + 3,8-divinyl protochlorophyllide a + 2 H2O
Mass and charge balanced.
Compounds:
- Mg-13(1)-oxoprotoporphyrin 13-monomethyl ester (MNXM1352; chebi:60490), C35H31MgN4O5, charge -1, SMILES C=CC1=C(C)C2=CC3=[N+]4C(=CC5=C(C(=O)CC(=O)OC)C(C)=C6C=C7C(C=C)=C(C)C8=[N+]7[Mg-2]4(N2C1=C8)N65)C(CCC(=O)[O-])=C3C
- O2 (MNXM735438; chebi:15379), O2, charge 0, SMILES O=O
- NADPH (MNXM738702; chebi:57783), C21H26N7O17P3, charge -4, SMILES NC(=O)C1=CN([C@@H]2O[C@H](COP(=O)([O-])OP(=O)([O-])OC[C@H]3O[C@@H](N4C=NC5=C4N=CN=C5N)[C@H](OP(=O)([O-])[O-])[C@@H]3O)[C@@H](O)[C@H]2O)C=CC1
- NADP(+) (MNXM5; chebi:58349), C21H25N7O17P3, charge -3, SMILES NC(=O)C1=CC=C[N+]([C@@H]2O[C@H](COP(=O)([O-])OP(=O)([O-])OC[C@H]3O[C@@H](N4C=NC5=C4N=CN=C5N)[C@H](OP(=O)([O-])[O-])[C@@H]3O)[C@@H](O)[C@H]2O)=C1
- 3,8-divinyl protochlorophyllide a (MNXM741310; metacycM:DIVINYL-PROTOCHLOROPHYLLIDE-A), C35H28MgN4O5, charge -2, SMILES C=CC1=C(C)C2=CC3=C(C=C)C(C)=C4C=C5C(C)=C(CCC(=O)[O-])C6=N5~[Mg]5(N43)N3C(=CC1=N2~5)C(C)=C1C(=O)[C-](C(=O)OC)C6=C13
- H2O (WATER; mnx:WATER), H2O, charge 0, SMILES [H]O[H]

The same reaction in each source database:
- MetaCyc RXN-5284 (magnesium-protoporphyrin-IX 13-monomethyl ester,NADPH:oxygen oxidoreductase (hydroxylating)): 131-oxo-magnesium-protoporphyrin IX 13-monomethyl ester + dioxygen + NADPH => 3,8-divinyl protochlorophyllide a + NADP+ + 2 H2O
